Pathway: Cephalosporins - parenteral agents
KEGG reference pathway map07012
Class: Pathway map

## Compounds
Cephalosporin C (C00916)
Nocardicin A (C01941)
6-Aminopenicillanate (C02954)
Cephamycin C (C06566)

## Related pathways
Penicillin and cephalosporin biosynthesis (map00311)
Penicillins (map07011)
Cephalosporins - oral agents (map07013)

## References
Fukai S. [New Drugs Today (6th ed)] (In Japanese) Jiho (1995)
Sano T et al. [Medicinal Chemistry, an Introduction (7th ed)] (In Japanese) Nankodo (2002)
Japan Pharmaceutical Association (ed). [Face of Medecine: Structure Activity Relationship] (In Japanese) Yakuji Nippo (1999)
Curtis NA et al. Iron-regulated outer membrane proteins of Escherichia coli K-12 and mechanism of action of catechol-substituted cephalosporins. Antimicrob Agents Chemother 32:1879-86 (1988) PMID:3072926
